ADAM11: pathway-derived functional interactions
Reactome functional interaction network. Organism: Homo sapiens.

ADAM11 is functionally linked, without direction, to [same complex, shared input] LGI1, LGI4.